L-lactate dehydrogenase (gene LDHB, UniProt B0JYN3, BMDBP00576)

Organism: Bos taurus
Type: enzyme
General function: Energy production and conversion

Associated metabolites:
L-Lactic acid; Pyruvic acid; NAD; NADH

Pathways:
(S)-lactate from pyruvate: step 1/1; Fermentation; Pyruvate fermentation to lactate